Organism: Synechococcus sp. (strain WH7803)

Sub-pathway: L-threonine from L-aspartate
Step 4 of 5: Homoserine kinase, gene thrB (SynWH7803_0773), UniProt A5GJT4, EC 2.7.1.39
  L-homoserine + ATP = O-phospho-L-homoserine + ADP + H(+) [RHEA:13985]
  Location: Cytoplasm
  Evidence for the pathway: by sequence model

Pathway: L-threonine biosynthesis (amino-acid biosynthesis) in Synechococcus sp. (strain WH7803).
